A mathematical model

Component interface
  Y_0 = mu_L / (mu_A + mu_T + mu_L)

This is The Follicular Automaton Model for Hair Cycles (CellML model, repository biosimulations/biosimulations-physiome).

Publication: PMID 11846603

This is an import for the model "halloy_2002_1.1.cellml". It is used to define a reoccuring structure within the model and may be used for multiple equations in the model. This file is known to run only in OpenCell in conjunction with the base file.